N(7)-methylguanine-tRNA biosynthesis in Sinorhizobium medicae (strain WSM419) (Ensifer medicae)

Class: tRNA modification

Member: tRNA (guanine-N(7)-)-methyltransferase, gene trmB (Smed_0047), UniProt A6U5H7, EC 2.1.1.33
  guanosine(46) in tRNA + S-adenosyl-L-methionine = N(7)-methylguanosine(46) in tRNA + S-adenosyl-L-homocysteine [RHEA:42708]
  Evidence for the pathway: by sequence model
